Protein APA1 (APA1, YCL050C, UniProt P16550); also called 5',5'''-P-1,P-4-tetraphosphate phosphorylase, ATP adenylyltransferase, Diadenosine 5',5'''-P1,P4-tetraphosphate phosphorylase, AP,A phosphorylase, AP-4-A phosphorylase, ADP-sulfurylase

Organism: Saccharomyces cerevisiae S288C
EC: 2.7.7.53, 2.7.7.5
General function: Involved in ATP adenylyltransferase activity
Specific function: Ap4A phosphorylase catabolizes Ap4N nucleotides (where N is A,C,G or U). Additionally this enzyme catalyzes the conversion of adenosine-5-phosphosulfate (AMPs) plus Pi to ADP plus sulfate, the exchange of NDP and phosphate and the synthesis of Ap4A from AMPs plus ATP

Pathways:
Purine metabolism (ec00230)

Metabolites:
Sulfate; Adenosine triphosphate; P1,P4-Bis(5'-adenosyl) tetraphosphate; Adenosine phosphosulfate; Guanosine diphosphate; 5'-adenylyl sulfate; GTP; P(1),P(4)-bis(5'-adenosyl) tetraphosphate; P(1)-(5'-adenosyl),P(4)-(5'-guanosyl) tetraphosphate; P(1),P(4)-bis(5'-guanosyl) tetraphosphate; hydron; phosphate; ADP

Gene Ontology:
Function: ATP adenylyltransferase activity; catalytic activity; transferase activity; transferase activity, transferring phosphorus-containing groups; binding; nucleoside binding; purine nucleoside binding; adenyl nucleotide binding; adenyl ribonucleotide binding; ATP binding; nucleotidyltransferase activity; adenylyltransferase activity

References:
PMID 2174812, PMID 2556364, PMID 1574125, PMID 14562106, PMID 17330950, PMID 17563356, PMID 18407956